Curated chemical-gene interactions, Comparative Toxicogenomics Database
Organism: Acyrthosiphon pisum

Effects on cell and tissue processes:
- [LMA 10203 analog results in increased response to insecticide] which results in increased susceptibility to the compound, in Body Regions (PMID 32711767)

Compound: imidacloprid (MeSH C082359)
